# RPSA
Organism: Homo sapiens
Identifier: P08865
Protein name: Small ribosomal subunit protein uS2

Regulation collected from pathway and interaction resources:
1. LAMA2 (Laminin subunit alpha-2) activates RPSA [CellTalkDB, Fantom5, HPMR, HPRD, Ramilowski2015, Wang, connectomeDB2020, iTALK; PMID 2970671, 11054877, 111]
2. APP (Amyloid-beta precursor protein) acts on RPSA [CellTalkDB; PMID 24990253]
3. DUSP18 (Dual specificity protein phosphatase 18) activates RPSA [Fantom5, HPMR, Wang, iTALK; PMID 2970671]
4. LAMA1 (Laminin subunit alpha-1) activates RPSA [CellTalkDB, Fantom5, HPMR, Ramilowski2015, Wang, connectomeDB2020, iTALK; PMID 2970671]
5. LAMB2 (Laminin subunit beta-2) activates RPSA [CellTalkDB, Fantom5, HPMR, Ramilowski2015, Wang, connectomeDB2020, iTALK; PMID 2970671]
6. PRND (Prion-like protein doppel) activates RPSA [CellTalkDB, Fantom5, HPMR, HPRD, Ramilowski2015, Wang, connectomeDB2020, iTALK; PMID 15246873]
7. Signalling regulators without a cited paper, each activates RPSA: EIF1, EIF1AX, EIF2S2, EIF5, EIF5B, EIF6, MMP11, RPS6KB1 [Wang]
8. Small molecules without a cited paper, each acts on RPSA: 30323, 31703, 4212 [CancerDrugsDB]
9. Binding partners, no direction known: CBX5 [HPRD, SPIKE; PMID 14730304, 16189514]; DNAJB1 [Cui2007, Wang]; EIF3A [HINT, Wang; PMID 32680882, 32883864, 33289941, 35489072, 38287194, 38641729]; HSPB1 [HINT, IntAct, Lit-BM-17; PMID 25277244, 32814053]; ITGA6 [CancerCellMap, Cui2007, HPRD, NetPath, Wang; PMID 8999943, 10477615]; KARS1 [DIP, HINT, IntAct, Lit-BM-17; PMID 24212136, 22751010, 24983501]; RPS15A [HINT, Wang; PMID 25957688, 31160784]; RPS16 [HINT, Wang; PMID 33961781, 35271311]; RPS17 [HINT, Wang; PMID 23636399, 25901680, 25957688, 26155016, 27665925, 28723557, 28732596, 29143818, 29401259, 29875412, 31080011, 31160784, 32268098, 32680882, 32687489, 32744497, 32883864, 32908316, 32995777, 33009412, 33208940, 33289941, 33908345, 33961781, 35489072, 35732735, 36259929, 36302773, 36321656, 36951107, 37020024, 37733586, 37802027, 37992713, 38227611, 38287194, 38641729]; RPS2 [HINT, Wang; PMID 23636399, 25901680, 25957688, 26155016, 27665925, 28723557, 28732596, 29143818, 29875412, 31080011, 31160784, 32268098, 32680882, 32687489, 32744497, 32883864, 32908316, 32995777, 33009412, 33208940, 33289941, 33908345, 33961781, 35489072, 35732735, 36259929, 36302773, 36321656, 36951107, 37020024, 37733586, 37802027, 37992713, 38227611, 38287194, 38641729]; RPS21 [BioGRID, HINT, HPRD, InnateDB, IntAct, Lit-BM-17, SPIKE, Wang; PMID 10079194, 23636399, 25901680, 25957688, 26155016, 27665925, 28723557, 28732596, 29143818, 29875412, 31080011, 31160784, 32268098, 32680882, 32687489, 32744497, 32883864, 32908316, 32995777, 33009412, 33208940, 33289941, 33908345, 33961781, 35489072, 35732735, 36259929, 36302773, 36321656, 36951107, 37020024, 37733586, 37802027, 37992713, 38227611, 38287194, 38641729, 16189514, 16169070, 26186194]; RPS27 [HINT, Wang; PMID 23636399, 25901680, 26155016, 27665925, 28723557, 28732596, 29143818, 29401259, 29875412, 31080011, 31160784, 32268098, 32680882, 32687489, 32744497, 32883864, 32908316, 32995777, 33009412, 33208940, 33289941, 33908345, 35489072, 35732735, 36259929, 36321656, 36951107, 37020024, 37733586, 37802027, 37992713, 38227611, 38287194, 38641729]; RPS3A [HINT, Wang; PMID 33908345, 33961781]; RPS5 [HINT, Wang; PMID 31160784, 33961781]

Intercellular roles and location: adhesion, cell adhesion, cell surface, ecm, extracellular, intracellular, matrix adhesion, plasma membrane, plasma membrane transmembrane, receptor
NetPath pathways: Alpha6 Beta4 Integrin